One subsystem of iWFL_1372, a genome-scale metabolic model of Escherichia coli W: 326 reactions and 242 genes (part 3 of 3).

- ATP [cytosol] + H2O [cytosol] + Phosphatidylglycerophosphate (dihexadec-9-enoyl, n-C16:1) [cytosol] => ADP [cytosol] + H+ [cytosol] + Phosphatidylglycerophosphate (dihexadec-9-enoyl, n-C16:1) [periplasm] + Phosphate [cytosol]. Phosphatidylglycerophosphate transport via ABC system (n-C16:1, periplasm), encoded by msbA [ECW_m1024]. MetaNetX MNXR102554.
- ATP [cytosol] + H2O [cytosol] + Phosphatidylglycerophosphate (dioctadecanoyl, n-C18:0) [cytosol] => ADP [cytosol] + H+ [cytosol] + Phosphatidylglycerophosphate (dioctadecanoyl, n-C18:0) [periplasm] + Phosphate [cytosol]. Phosphatidylglycerophosphate transport via ABC system (n-C18:0, periplasm), encoded by msbA [ECW_m1024]. MetaNetX MNXR102555.
- ATP [cytosol] + H2O [cytosol] + Phosphatidylglycerophosphate (dioctadec-11-enoyl, n-C18:1) [cytosol] => ADP [cytosol] + H+ [cytosol] + Phosphatidylglycerophosphate (dioctadec-11-enoyl, n-C18:1) [periplasm] + Phosphate [cytosol]. Phosphatidylglycerophosphate transport via ABC system (n-C18:1, periplasm), encoded by msbA [ECW_m1024]. MetaNetX MNXR102558.
- ATP [cytosol] + H2O [cytosol] + Phosphatidylethanolamine (didodecanoyl, n-C12:0) [cytosol] => ADP [cytosol] + H+ [cytosol] + Phosphatidylethanolamine (didodecanoyl, n-C12:0) [periplasm] + Phosphate [cytosol]. Phosphatidylethanolamine transport via ABC system (n-C12:0, periplasm), encoded by msbA [ECW_m1024]. MetaNetX MNXR102441.
- ATP [cytosol] + H2O [cytosol] + Phosphatidylethanolamine (ditetradecanoyl, n-C14:0) [cytosol] => ADP [cytosol] + H+ [cytosol] + Phosphatidylethanolamine (ditetradecanoyl, n-C14:0) [periplasm] + Phosphate [cytosol]. Phosphatidylethanolamine transport via ABC system (n-C14:0, periplasm), encoded by msbA [ECW_m1024]. MetaNetX MNXR102442.
- ATP [cytosol] + H2O [cytosol] + Phosphatidylethanolamine (ditetradec-7-enoyl, n-C14:1) [cytosol] => ADP [cytosol] + H+ [cytosol] + Phosphatidylethanolamine (ditetradec-7-enoyl, n-C14:1) [periplasm] + Phosphate [cytosol]. Phosphatidylethanolamine transport via ABC system (n-C14:1, periplasm), encoded by msbA [ECW_m1024]. MetaNetX MNXR102443.
- H+ [periplasm] + L-Phenylalanine [periplasm] <=> H+ [cytosol] + L-Phenylalanine [cytosol]. L-phenylalanine reversible transport via proton symport (periplasm), encoded by yddG [ECW_m1600] or aroP [ECW_m0109] or pheP [ECW_m0628]. Rhea 28926, 28923; MetaNetX MNXR102635.
- Sodium [periplasm] + Propionate (n-C3:0) [periplasm] => Sodium [cytosol] + Propionate (n-C3:0) [cytosol]. Na+/Propionate symporter (periplasm), encoded by putP [ECW_m1126]. MetaNetX MNXR103093.
- H+ [periplasm] + Phenylpropanoate [periplasm] <=> H+ [cytosol] + Phenylpropanoate [cytosol]. 3-phenylpropionate transport via proton symport, reversible (periplasm), encoded by hcaT [ECW_m2762]. MetaNetX MNXR103135.
- ATP [cytosol] + H2O [cytosol] + L-Prolinylglycine [periplasm] => ADP [cytosol] + H+ [cytosol] + Phosphate [cytosol] + L-Prolinylglycine [cytosol]. L-Prolinylglycine (Pro-Gly) transport via ABC system (periplasm), encoded by dppA [ECW_m3810] and dppB [ECW_m3809] and dppC [ECW_m3808] and dppD [ECW_m3807] and dppF [ECW_m3806]. MetaNetX MNXR103190.
- ATP [cytosol] + H2O [cytosol] + L-Proline [periplasm] => ADP [cytosol] + H+ [cytosol] + Phosphate [cytosol] + L-Proline [cytosol]. L-proline transport via ABC system (periplasm), encoded by proV [ECW_m2874] and proW [ECW_m2875] and proX [ECW_m2876]. Rhea 29816, 29817; MetaNetX MNXR103210.
- H+ [periplasm] + L-Proline [periplasm] <=> H+ [cytosol] + L-Proline [cytosol]. L-proline reversible transport via proton symport (periplasm), encoded by proP [ECW_m4471]. Rhea 28963, 28964; MetaNetX MNXR103211.
- H+ [periplasm] + L-Lyxose [periplasm] => H+ [cytosol] + L-Lyxose [cytosol]. L-Lyxose transport via proton symport (periplasm), encoded by rhaT [ECW_m4216]. MetaNetX MNXR101271.
- Sodium [periplasm] + L-Proline [periplasm] => Sodium [cytosol] + L-Proline [cytosol]. Na+/Proline-L symporter (periplasm), encoded by putP [ECW_m1126]. Rhea 28968, 28969; MetaNetX MNXR103197.
- Sodium [periplasm] + (R)-Pantothenate [periplasm] => Sodium [cytosol] + (R)-Pantothenate [cytosol]. Pantothenate sodium symporter (periplasm), encoded by panF [ECW_m3524]. Rhea 29927, 29930; MetaNetX MNXR103054.
- H+ [periplasm] + Psicoselysine [periplasm] => H+ [cytosol] + Psicoselysine [cytosol]. Psicoselysine transport via proton symport (periplasm), encoded by frlA [ECW_m3626]. MetaNetX MNXR103227.
- 2 H+ [periplasm] + D-Malate [periplasm] => 2 H+ [cytosol] + D-Malate [cytosol]. D-Malate transport via proton symport (2 H) (periplasm), encoded by dctA [ECW_m3791]. Rhea 28715, 28716; MetaNetX MNXR101340.
- ATP [cytosol] + H2O [cytosol] + Putrescine [periplasm] => ADP [cytosol] + H+ [cytosol] + Phosphate [cytosol] + Putrescine [cytosol]. Putrescine transport via ABC system (periplasm) (EC 3.6.3.31), encoded by (potF [ECW_m0962] and potG [ECW_m0963] and potH [ECW_m0964] and potI [ECW_m0965]) or (potA [ECW_m1234] and potB [ECW_m1233] and potC [ECW_m1232] and potD [ECW_m1231]) or (ydcS [ECW_m1568] and ydcT [ECW_m1569] and ydcU [ECW_m1570] and ydcV [ECW_m1571]). Rhea 29998, 29996; MetaNetX MNXR103338.
- Ornithine [cytosol] + Putrescine [periplasm] <=> Ornithine [periplasm] + Putrescine [cytosol]. Putrescine/ornithine antiporter (periplasm), encoded by potE [ECW_m0742]. Rhea 28828, 28830; MetaNetX MNXR103336.
- L-Arginine [periplasm] + Ornithine [cytosol] <=> L-Arginine [cytosol] + Ornithine [periplasm]. Arginine/ornithine antiporter (periplasm), encoded by ydgI [ECW_m1770]. Rhea 34994, 34993; MetaNetX MNXR95946.
- Agmatine [cytosol] + L-Arginine [periplasm] <=> Agmatine [periplasm] + L-Arginine [cytosol]. Arginine/agmatine antiport (periplasm), encoded by adiC [ECW_m4475]. Rhea 29654, 29653; MetaNetX MNXR95938.
- L-Arginine [cytosol] + H+ [periplasm] => L-Arginine [periplasm] + H+ [cytosol]. L-arginine transport out via proton antiport (cytoplasm to periplasm), encoded by argO [ECW_m3178]. MetaNetX MNXR95954.
- L-Arginine [periplasm] + ATP [cytosol] + H2O [cytosol] => ADP [cytosol] + L-Arginine [cytosol] + H+ [cytosol] + Phosphate [cytosol]. L-arginine transport via ABC system (periplasm) (EC 3.6.3.21), encoded by (argT [ECW_m2499] and hisM [ECW_m2496] and hisP [ECW_m2495] and hisQ [ECW_m2497]) or (artI [ECW_m0971] and artJ [ECW_m0968] and artM [ECW_m0969] and artP [ECW_m0972] and artQ [ECW_m0970]). Rhea 29880, 29882; MetaNetX MNXR95952.
- ATP [cytosol] + H2O [cytosol] + Ornithine [periplasm] => ADP [cytosol] + H+ [cytosol] + Ornithine [cytosol] + Phosphate [cytosol]. Ornithine transport via ABC system (periplasm) (EC 3.6.3.21), encoded by argT [ECW_m2499] and hisM [ECW_m2496] and hisP [ECW_m2495] and hisQ [ECW_m2497]. Rhea 29883, 29885; MetaNetX MNXR102222.
- H+ [periplasm] + Putrescine [periplasm] => H+ [cytosol] + Putrescine [cytosol]. Putrescine transport in via proton symport, encoded by puuP [ECW_m1392] or potE [ECW_m0742]. Rhea 28891, 28892; MetaNetX MNXR103340.
- ATP [cytosol] + H2O [cytosol] + Maltohexaose [periplasm] => ADP [cytosol] + H+ [cytosol] + Maltohexaose [cytosol] + Phosphate [cytosol]. Maltohexaose transport via ABC system (periplasm), encoded by malE [ECW_m4397] and malF [ECW_m4396] and malG [ECW_m4395] and malK [ECW_m4399]. MetaNetX MNXR101353.
- H+ [periplasm] + L-Rhamnose [periplasm] => H+ [cytosol] + L-Rhamnose [cytosol]. L-rhamnose transport via proton symport (periplasm), encoded by rhaT [ECW_m4216]. Rhea 29949, 29950; MetaNetX MNXR104041.
- Pyridoxamine [periplasm] => Pyridoxamine [cytosol]. Pyridoxamine import, no gene assigned. Rhea 28468, 28467; MetaNetX MNXR103358.
- ATP [cytosol] + H2O [cytosol] + Maltopentaose [periplasm] => ADP [cytosol] + H+ [cytosol] + Maltopentaose [cytosol] + Phosphate [cytosol]. Maltopentaose transport via ABC system (periplasm), encoded by malE [ECW_m4397] and malF [ECW_m4396] and malG [ECW_m4395] and malK [ECW_m4399]. MetaNetX MNXR101355.
- Pyridoxine [periplasm] => Pyridoxine [cytosol]. Pyridoxine import, no gene assigned. Rhea 28472, 28470; MetaNetX MNXR103364.
- Pyridoxal [periplasm] => Pyridoxal [cytosol]. Pyridoxal import, no gene assigned. Rhea 28462, 28465; MetaNetX MNXR103370.
- Quinate [periplasm] <=> Quinate [cytosol]. Quinate transport (periplasm), no gene assigned. Rhea 35197, 35195; MetaNetX MNXR103397.
- ATP [cytosol] + H2O [cytosol] + Maltotriose [periplasm] => ADP [cytosol] + H+ [cytosol] + Maltotriose [cytosol] + Phosphate [cytosol]. Maltotriose transport via ABC system (periplasm) (EC 3.6.3), encoded by malE [ECW_m4397] and malF [ECW_m4396] and malG [ECW_m4395] and malK [ECW_m4399]. MetaNetX MNXR101358.
- Phosphoenolpyruvate [cytosol] + D-Sorbitol [periplasm] => Pyruvate [cytosol] + D-Sorbitol 6-phosphate [cytosol]. D-sorbitol transport via PEP:Pyr PTS (periplasm), encoded by ptsH [ECW_m2644] and ptsI [ECW_m2645] and srlA [ECW_m2901] and srlB [ECW_m2903] and srlE [ECW_m2902]. MetaNetX MNXR104290.
- ATP [cytosol] + H2O [cytosol] + D-Ribose [periplasm] => ADP [cytosol] + H+ [cytosol] + Phosphate [cytosol] + D-Ribose [cytosol]. D-ribose transport via ABC system (periplasm) (EC 3.6.3.17), encoded by (yjfF [ECW_m4592] and ytfQ [ECW_m4589] and ytfR [ECW_m4590] and ytfT [ECW_m4591]) or (rbsA [ECW_m4052] and rbsB and rbsC and rbsD [ECW_m4051]). Rhea 29904, 29905; MetaNetX MNXR104034.
- H+ [periplasm] + Thymine [cytosol] => H+ [cytosol] + Thymine [periplasm]. Thymine transport out via proton antiport (periplasm), no gene assigned. MetaNetX MNXR104854.
- H+ [periplasm] + L-Serine [periplasm] <=> H+ [cytosol] + L-Serine [cytosol]. L-serine reversible transport via proton symport (periplasm), encoded by sdaC [ECW_m3006] or tdcC [ECW_m3385]. Rhea 28888, 28887; MetaNetX MNXR104352.
- Sodium [periplasm] + L-Serine [periplasm] => Sodium [cytosol] + L-Serine [cytosol]. L-serine via sodium symport (periplasm), encoded by sstT [ECW_m3356]. Rhea 29576, 29577; MetaNetX MNXR104346.
- H+ [periplasm] + Shikimate [periplasm] => H+ [cytosol] + Shikimate [cytosol]. Shikimate transport in via proton symport (periplasm), encoded by shiA [ECW_m2153]. Rhea 28973, 28972; MetaNetX MNXR104393.
- Phosphoenolpyruvate [cytosol] + Trehalose [periplasm] => Pyruvate [cytosol] + Alpha,alpha'-Trehalose 6-phosphate [cytosol]. Trehalose transport via PEP:Pyr PTS (periplasm) (EC 2.7.1.69), encoded by crr [ECW_m2646] and ptsH [ECW_m2644] and ptsI [ECW_m2645] and treB [ECW_m4601]. MetaNetX MNXR104931.
- H+ [periplasm] + L-Tryptophan [periplasm] <=> H+ [cytosol] + L-Tryptophan [cytosol]. L-tryptophan reversible transport via proton symport (periplasm), encoded by mtr [ECW_m3431] or tnaB [ECW_m4008] or yddG [ECW_m1600] or aroP [ECW_m0109]. Rhea 28882, 28881; MetaNetX MNXR104950.
- Phosphoenolpyruvate [cytosol] + Sucrose [periplasm] => Pyruvate [cytosol] + Sucrose 6-phosphate [cytosol]. Sucrose transport via PEP:Pyr  (periplasm), encoded by crr [ECW_m2646] and murP [ECW_m2657] and ptsH [ECW_m2644] and ptsI [ECW_m2645]. MetaNetX MNXR104643.
- ATP [cytosol] + H2O [cytosol] + Sulfoacetate [periplasm] => ADP [cytosol] + H+ [cytosol] + Phosphate [cytosol] + Sulfoacetate [cytosol]. Sulfoacetate transport via ABC system (periplasm), encoded by ssuA [ECW_m1046] and ssuB [ECW_m1043] and ssuC [ECW_m1044]. MetaNetX MNXR104645.
- H+ [periplasm] + L-Tyrosine [periplasm] <=> H+ [cytosol] + L-Tyrosine [cytosol]. L-tyrosine reversible transport via proton symport (periplasm), encoded by yddG [ECW_m1600] or tyrP [ECW_m2081] or aroP [ECW_m0109] or pheP [ECW_m0628]. Rhea 28876, 28875; MetaNetX MNXR105003.
- Urea [periplasm] <=> Urea [cytosol]. Urea transport via facilitate diffusion (periplasm), encoded by glpF [ECW_m4279]. Rhea 32802, 32799; MetaNetX MNXR105156.
- H+ [periplasm] + Uridine [periplasm] => H+ [cytosol] + Uridine [cytosol]. Uridine transport in via proton symport (periplasm), encoded by nupC [ECW_m2625] or nupG [ECW_m3222]. Rhea 29953, 29954; MetaNetX MNXR105166.
- ATP [cytosol] + H2O [cytosol] + L-Valine [periplasm] => ADP [cytosol] + H+ [cytosol] + Phosphate [cytosol] + L-Valine [cytosol]. L-valine transport via ABC system (periplasm), encoded by livF [ECW_m3713] and livG [ECW_m3714] and livH [ECW_m3716] and livJ [ECW_m3721] and livM [ECW_m3715]. Rhea 29805, 29803; MetaNetX MNXR105187.
- H+ [periplasm] + L-Valine [periplasm] <=> H+ [cytosol] + L-Valine [cytosol]. L-valine reversible transport via proton symport (periplasm), encoded by brnQ [ECW_m0470] or (ygaH [ECW_m2879] and ygaZ [ECW_m2878]). MetaNetX MNXR105188.
- H+ [periplasm] + Xanthine [periplasm] => H+ [cytosol] + Xanthine [cytosol]. Xanthine transport in via proton symport (periplasm), encoded by xanP [ECW_m3931] or ygfO [ECW_m3135]. Rhea 29663, 29665; MetaNetX MNXR105227.
- Xanthine [periplasm] <=> Xanthine [cytosol]. Xanthine reversible transport (periplasm), no gene assigned. MetaNetX MNXR105226.
- H+ [periplasm] + L-Xylulose [periplasm] => H+ [cytosol] + L-Xylulose [cytosol]. L-xylulose transport in via proton symport (periplasm), encoded by yiaM [ECW_m3851] and yiaN [ECW_m3852] and yiaO [ECW_m3853]. MetaNetX MNXR138930.
- ATP [cytosol] + H2O [cytosol] + D-Xylose [periplasm] => ADP [cytosol] + H+ [cytosol] + Phosphate [cytosol] + D-Xylose [cytosol]. D-xylose transport via ABC system (periplasm), encoded by xylF [ECW_m3840] and xylG [ECW_m3841] and xylH [ECW_m3842]. Rhea 29902, 29900; MetaNetX MNXR105268.
- H+ [periplasm] + D-Xylose [periplasm] => H+ [cytosol] + D-Xylose [cytosol]. D-xylose transport in via proton symport (periplasm), encoded by xylE [ECW_m4394]. Rhea 28959, 28960; MetaNetX MNXR105271.
- 3 H+ [periplasm] + D-tartrate [periplasm] => 3 H+ [cytosol] + D-tartrate [cytosol]. D-tartrate transport via proton symport (3 H) (periplasm), encoded by dcuB [ECW_m4483]. MetaNetX MNXR104725.
- H+ [periplasm] + Uracil [periplasm] => H+ [cytosol] + Uracil [cytosol]. Uracil transport in via proton symport (periplasm), encoded by uraA [ECW_m2720]. Rhea 29242, 29239; MetaNetX MNXR105148.
- H+ [periplasm] + Uracil [periplasm] <=> H+ [cytosol] + Uracil [cytosol]. Uracil transport in via proton symport (periplasm), encoded by rutG [ECW_m1116]. Rhea 29242, 29239; MetaNetX MNXR105148.
- ATP [cytosol] + H2O [cytosol] + Taurine [periplasm] => ADP [cytosol] + H+ [cytosol] + Phosphate [cytosol] + Taurine [cytosol]. Taurine transport via ABC system (periplasm) (EC 3.6.3.36), encoded by tauA [ECW_m0439] and tauB [ECW_m0440] and tauC [ECW_m0441]. Rhea 14614, 14615; MetaNetX MNXR104732.
- H+ [periplasm] + Hexanoate (n-C6:0) [periplasm] <=> H+ [cytosol] + Hexanoate (n-C6:0) [cytosol]. Hexanoate transport via proton symport, reversible (periplasm), no gene assigned. MetaNetX MNXR100622.
- Protein disulfide isomerase II (oxidized) [periplasm] + Fused thiol:disulfide interchange protein (reduced) [cytosol] => Protein disulfide isomerase II (reduced) [periplasm] + Fused thiol:disulfide interchange protein (oxidized) [cytosol]. Thiol:disulfide reductase (DsbC), encoded by dsbC [ECW_m3146] and dipZ [ECW_m4497]. MetaNetX MNXR104764.
- Fused thiol:disulfide interchange protein (reduced) [cytosol] + Periplasmic disulfide isomerase/thiol-disulphide oxidase (oxidized) [periplasm] => Fused thiol:disulfide interchange protein (oxidized) [cytosol] + Periplasmic disulfide isomerase/thiol-disulphide oxidase (reduced) [periplasm]. Thiol:disulfide reductase (DsbG), encoded by dipZ [ECW_m4497] and dsbG [ECW_m0660]. MetaNetX MNXR104765.
- H+ [periplasm] + Thymidine [periplasm] => H+ [cytosol] + Thymidine [cytosol]. Thymidine transport in via proton symport (periplasm), encoded by nupC [ECW_m2625] or nupG [ECW_m3222]. Rhea 29957, 29958; MetaNetX MNXR104818.
- ATP [cytosol] + H2O [cytosol] + Thiamin [periplasm] => ADP [cytosol] + H+ [cytosol] + Phosphate [cytosol] + Thiamin [cytosol]. Thiamine transport via ABC system (periplasm), encoded by tbpA [ECW_m0066] and thiP [ECW_m0065] and thiQ [ECW_m0064]. MetaNetX MNXR138862.
- 1-deoxy-D-xylulose [periplasm] + H+ [periplasm] => 1-deoxy-D-xylulose [cytosol] + H+ [cytosol]. 1-deoxy-d-xyluose transport, no gene assigned. MetaNetX MNXR97834.
- 4-Hydroxy-L-threonine [periplasm] + H+ [periplasm] <=> 4-Hydroxy-L-threonine [cytosol] + H+ [cytosol]. 4-hydroxy-L-threonine transport, encoded by tdcC [ECW_m3385]. MetaNetX MNXR95026.
- N-Acetyl-D-galactosamine [periplasm] + Phosphoenolpyruvate [cytosol] => N Acetyl D galactosamine 6 phosphate [cytosol] + Pyruvate [cytosol]. N-Acetyl-D-galactosamine transport via PEP:Pyr PTS  (periplasm), encoded by agaV [ECW_m3401] and agaW [ECW_m3402] and agaE [ECW_m3403] and agaF [ECW_m3404] and agaA [ECW_m3405]. MetaNetX MNXR95243.
- L-Arabinose [periplasm] + ATP [cytosol] + H2O [cytosol] => ADP [cytosol] + L-Arabinose [cytosol] + H+ [cytosol] + Phosphate [cytosol]. L-arabinose transport via ABC system (periplasm) (EC 3.6.3.17), encoded by araF [ECW_m2075] and araG [ECW_m2074] and araH [ECW_m2073]. MetaNetX MNXR95935.
- L-Arabinose [periplasm] + H+ [periplasm] <=> L-Arabinose [cytosol] + H+ [cytosol]. L-arabinose transport via proton symport (periplasm), encoded by araE [ECW_m3086]. MetaNetX MNXR95936.
- L-Arabinose [cytosol] + H+ [periplasm] => L-Arabinose [periplasm] + H+ [cytosol]. L-arabinose transport via proton antiport (periplasm), encoded by nepI [ECW_m1657]. MetaNetX MNXR95937.
- Citrate [cytosol] + H+ [periplasm] => Citrate [periplasm] + H+ [cytosol]. Citrate transport out via proton antiport (periplasm), no gene assigned. MetaNetX MNXR96747.
- Citrate [periplasm] + Succinate [cytosol] => Citrate [cytosol] + Succinate [periplasm]. Citrate transport via succinate antiport (periplasm), encoded by citT [ECW_m0667]. Rhea 28837, 28836; MetaNetX MNXR96752.
- 2 H+ [periplasm] + Succinate [periplasm] => 2 H+ [cytosol] + Succinate [cytosol]. Succinate transport via proton symport (2 H) (periplasm), encoded by dctA [ECW_m3791]. Rhea 29305, 29306; MetaNetX MNXR104620.
- H+ [periplasm] + Succinate [cytosol] => H+ [cytosol] + Succinate [periplasm]. Succinate transport out via proton antiport (periplasm), no gene assigned. MetaNetX MNXR104623.
- 3 H+ [periplasm] + Succinate [periplasm] => 3 H+ [cytosol] + Succinate [cytosol]. Succintate transport via proton symport (3 H) (periplasm), encoded by dcuB [ECW_m4483] or dcuA [ECW_m4499]. MetaNetX MNXR104621.
- Fumarate [periplasm] + Succinate [cytosol] => Fumarate [cytosol] + Succinate [periplasm]. Succinate:fumarate antiporter (periplasm), encoded by dcuB [ECW_m4483] or dcuC [ECW_m0676] or dcuA [ECW_m4499]. Rhea 29326, 29324; MetaNetX MNXR104633. Closed in the default model.
- Succinate [cytosol] + L-tartrate [periplasm] <=> Succinate [periplasm] + L-tartrate [cytosol]. Tartrate/succinate antiporter (periplasm), encoded by ttdT [ECW_m3330]. Rhea 29259, 29260; MetaNetX MNXR104723.
- L-Malate [periplasm] + Succinate [cytosol] => L-Malate [cytosol] + Succinate [periplasm]. Succinate:malate antiporter (periplasm), encoded by dcuA [ECW_m4499] or dcuB [ECW_m4483] or dcuC [ECW_m0676]. Rhea 29329, 29327; MetaNetX MNXR97456. Closed in the default model.
- H+ [periplasm] + L-Malate [cytosol] => H+ [cytosol] + L-Malate [periplasm]. L-malate transport out via proton antiport (periplasm), no gene assigned. MetaNetX MNXR101373.
- 2 H+ [periplasm] + L-Malate [periplasm] => 2 H+ [cytosol] + L-Malate [cytosol]. Malate transport via proton symport (2 H) (periplasm), encoded by dctA [ECW_m3791]. Rhea 29341, 29340; MetaNetX MNXR101370.
- 3 H+ [periplasm] + L-Malate [periplasm] => 3 H+ [cytosol] + L-Malate [cytosol]. Malate transport via proton symport (3 H) (periplasm), encoded by dcuB [ECW_m4483] or dcuA [ECW_m4499]. MetaNetX MNXR101371.
- Succinate [cytosol] + D-tartrate [periplasm] => Succinate [periplasm] + D-tartrate [cytosol]. Succinate:D-tartrate antiporter (periplasm), encoded by dcuB [ECW_m4483]. Rhea 34763, 34764; MetaNetX MNXR104642. Closed in the default model.
- L-Aspartate [periplasm] + Succinate [cytosol] => L-Aspartate [cytosol] + Succinate [periplasm]. Succinate:aspartate antiporter (periplasm), encoded by dcuA [ECW_m4499] or dcuB [ECW_m4483] or dcuC [ECW_m0676]. Rhea 29343, 29345; MetaNetX MNXR104611. Closed in the default model.
- 1,5-Diaminopentane [cytosol] + H+ [periplasm] + L-Lysine [periplasm] => 1,5-Diaminopentane [periplasm] + H+ [cytosol] + L-Lysine [cytosol]. Lysine/Cadaverine antiporter (periplasm), encoded by cadB [ECW_m4493]. MetaNetX MNXR96445.
- H+ [periplasm] + L-Lysine [cytosol] => H+ [cytosol] + L-Lysine [periplasm]. L-lysine transport out via proton antiport (cytoplasm to periplasm), encoded by argO [ECW_m3178]. MetaNetX MNXR101267.
- ATP [cytosol] + H2O [cytosol] + L-Lysine [periplasm] => ADP [cytosol] + H+ [cytosol] + L-Lysine [cytosol] + Phosphate [cytosol]. L-lysine transport via ABC system (periplasm) (EC 3.6.3.21), encoded by argT [ECW_m2499] and hisM [ECW_m2496] and hisP [ECW_m2495] and hisQ [ECW_m2497]. Rhea 29887, 29888; MetaNetX MNXR101265.
- H+ [periplasm] + L-Lysine [periplasm] => H+ [cytosol] + L-Lysine [cytosol]. L-lysine transport in via proton symport (periplasm), encoded by lysP [ECW_m2357]. Rhea 28913, 28914; MetaNetX MNXR101266.
- ATP [cytosol] + D-Carnitine [periplasm] + H2O [cytosol] => ADP [cytosol] + D-Carnitine [cytosol] + H+ [cytosol] + Phosphate [cytosol]. D-carnitine transport via ABC system (periplasm), encoded by proV [ECW_m2874] and proW [ECW_m2875] and proX [ECW_m2876]. MetaNetX MNXR96902.
- D-Carnitine [periplasm] + H+ [periplasm] <=> D-Carnitine [cytosol] + H+ [cytosol]. D-carnitine outward transport (H+ antiport), encoded by proP [ECW_m4471]. MetaNetX MNXR96903.
- D-Carnitine [cytosol] + L-Carnitine [periplasm] => D-Carnitine [periplasm] + L-Carnitine [cytosol]. L-carnitine/D-carnitine antiporter (periplasm), encoded by caiT [ECW_m0040]. MetaNetX MNXR96909.
- ATP [cytosol] + L-Cysteine [cytosol] + H2O [cytosol] => ADP [cytosol] + L-Cysteine [periplasm] + H+ [cytosol] + Phosphate [cytosol]. L-cysteine export via ABC system (cytoplasm to periplasm) (EC 3.6.3.21), encoded by cydC [ECW_m0996] and cydD [ECW_m0997]. Rhea 32796, 32797; MetaNetX MNXR97026.
- ATP [cytosol] + L-Cysteine [periplasm] + H2O [cytosol] => ADP [cytosol] + L-Cysteine [cytosol] + H+ [cytosol] + Phosphate [cytosol]. L-cysteine uptake via ABC system (periplasm) (EC 3.6.3.21), no gene assigned. Rhea 32798, 32796; MetaNetX MNXR97025.
- L-Cysteine [cytosol] => L-Cysteine [periplasm]. L-cysteine export via facilitated transport, encoded by eamB [ECW_m2807] or eamA [ECW_m1668]. Rhea 29655, 29656; MetaNetX MNXR97029.
- Formate [periplasm] + H+ [periplasm] => Formate [cytosol] + H+ [cytosol]. Formate transport via proton symport (uptake only, periplasm), encoded by focA [ECW_m1014] or focB [ECW_m2715]. MetaNetX MNXR99621.
- Formate [cytosol] => Formate [periplasm]. Formate transport via diffusion (cytoplasm to periplasm), encoded by focA [ECW_m1014] or focB [ECW_m2715]. Rhea 29681, 29680; MetaNetX MNXR99620.
- ATP [cytosol] + Reduced glutathione [cytosol] + H2O [cytosol] => ADP [cytosol] + Reduced glutathione [periplasm] + H+ [cytosol] + Phosphate [cytosol]. Glutathione export via ABC system (cytoplasm to periplasm), encoded by cydC [ECW_m0996] and cydD [ECW_m0997]. Rhea 29788, 29791; MetaNetX MNXR100447.
- ATP [cytosol] + Reduced glutathione [periplasm] + H2O [cytosol] => ADP [cytosol] + Reduced glutathione [cytosol] + H+ [cytosol] + Phosphate [cytosol]. Reduced glutathione via ABC system (periplasm), encoded by gsiA [ECW_m0887] and gsiB [ECW_m0888] and gsiC [ECW_m0889] and gsiD [ECW_m0890]. Rhea 29788, 29787; MetaNetX MNXR100448.
- H+ [cytosol] + Indole [cytosol] => H+ [periplasm] + Indole [periplasm]. Indole transport via proton symport, irreversible (periplasm), encoded by (acrE [ECW_m3531] and mdtF [ECW_m3776]) and tolC [ECW_m3301]. Rhea 29228, 29227; MetaNetX MNXR100835.
- H+ [periplasm] + Indole [periplasm] <=> H+ [cytosol] + Indole [cytosol]. Indole transport via proton symport, reversible (periplasm), encoded by mtr [ECW_m3431]. Rhea 29228, 29227; MetaNetX MNXR100835.
- H+ [periplasm] + Lactose [cytosol] => H+ [cytosol] + Lactose [periplasm]. Lactose transport via proton aniport (periplasm), encoded by setB [ECW_m2371] or setA [ECW_m0070] or nepI [ECW_m1657]. Rhea 28864, 28866; MetaNetX MNXR101026.
- H+ [periplasm] + Lactose [periplasm] <=> H+ [cytosol] + Lactose [cytosol]. Lactose transport via proton symport (periplasm), encoded by lacY [ECW_m0421]. Rhea 28869, 28868; MetaNetX MNXR101025.
- H+ [periplasm] + Melibiose [periplasm] => H+ [cytosol] + Melibiose [cytosol]. Melibiose transport in via symport (periplasm), encoded by melB [ECW_m4480]. MetaNetX MNXR138587.
- H+ [periplasm] + Melibiose [cytosol] => H+ [cytosol] + Melibiose [periplasm]. Melibiose transport in via antiport (periplasm), encoded by nepI [ECW_m1657]. MetaNetX MNXR138588.
- ATP [cytosol] + H2O [cytosol] + L-Threonine [periplasm] => ADP [cytosol] + H+ [cytosol] + Phosphate [cytosol] + L-Threonine [cytosol]. L-threonine transport via ABC system (periplasm), encoded by livF [ECW_m3713] and livG [ECW_m3714] and livH [ECW_m3716] and livJ [ECW_m3721] and livM [ECW_m3715]. MetaNetX MNXR104849.
- H+ [periplasm] + L-Threonine [cytosol] => H+ [cytosol] + L-Threonine [periplasm]. L-threonine efflux transport via proton antiport (periplasm), encoded by rhtA [ECW_m0869] or rhtC [ECW_m4125]. Rhea 28997, 28998; MetaNetX MNXR104851.
- H+ [periplasm] + L-Threonine [periplasm] <=> H+ [cytosol] + L-Threonine [cytosol]. L-threonine reversible transport via proton symport (periplasm), encoded by tdcC [ECW_m3385]. Rhea 28886, 28885; MetaNetX MNXR104850.
- Sodium [periplasm] + L-Threonine [periplasm] => Sodium [cytosol] + L-Threonine [cytosol]. L-threonine  via sodium symport (periplasm), encoded by sstT [ECW_m3356]. MetaNetX MNXR104842.
- ATP [cytosol] + H2O [cytosol] + Spermidine [periplasm] => ADP [cytosol] + H+ [cytosol] + Phosphate [cytosol] + Spermidine [cytosol]. Spermidine transport via ABC system (periplasm) (EC 3.6.3.31), encoded by (potA [ECW_m1234] and potB [ECW_m1233] and potC [ECW_m1232] and potD [ECW_m1231]) or (ydcS [ECW_m1568] and ydcT [ECW_m1569] and ydcU [ECW_m1570] and ydcV [ECW_m1571]). Rhea 30000, 29999; MetaNetX MNXR104494.
- H+ [periplasm] + Spermidine [cytosol] => H+ [cytosol] + Spermidine [periplasm]. Spermidine transport out via proton antiport (periplasm), encoded by mdtI [ECW_m1764] and mdtJ [ECW_m1765]. Rhea 28737, 28738; MetaNetX MNXR104497.
- D Arabinose [periplasm] + H+ [periplasm] <=> D Arabinose [cytosol] + H+ [cytosol]. D-arabinose transport via proton symport (periplasm), encoded by holC [ECW_m4619]. MetaNetX MNXR97148.
- D Arabinose [cytosol] + H+ [periplasm] => D Arabinose [periplasm] + H+ [cytosol]. D-arabinose transport via proton antiport (periplasm), encoded by fruR [ECW_m0079]. MetaNetX MNXR97149.
- D Arabinose [periplasm] + ATP [cytosol] + H2O [cytosol] => ADP [cytosol] + D Arabinose [cytosol] + H+ [cytosol] + Phosphate [cytosol]. D-arabinose transport via ABC system (periplasm), encoded by araF [ECW_m2075] and bioH [ECW_m3670] and araH [ECW_m2073]. MetaNetX MNXR95934.

Subsystem: Transport, Inner Membrane